Research Progress on Exosomes in Osteonecrosis of the Femoral Head
Research Progress on Exosomes in Osteonecrosis of the Femoral Head. Xiuzhi Liu, et al. Orthop Surg. 2022 Sep;14(9):1951-1957. PMC9483046, F1

The exosomes from different tissues and their mechanisms that promote osteogenesis and promote angiogenesis ① SMSC‐derived exosomes can enhance the proliferation and anti‐apoptotic capacity of BMSC; ② hiPSC‐MSC‐derived exosomes promote angiogenesis by activating the PI3K/Akt signaling pathway in vascular endothelial cells; ③ Platelet‐rich plasma‐derived exosomes enhance osteobinin expression levels through the Wnt/‐catenin signaling pathway; ④ BMSC‐derived exosomes containing downregulated levels of miR‐224‐3p can promote the proliferation of vascular endothelial cells; ⑤ miR‐26a‐CD34+ exosomes can promote angiogenesis and promote osteogenesis; Normal conditional exosomes (NOR‐exos) promote the osteogenic differentiation of the MSC through activating the CD41/integrin β3‐FAK‐PI3K/Akt‐Runx2 pathway

Automatic matches of the figure's words to Homo sapiens gene names (unchecked): RUNX2, MSC, CD34
